TMCC2 (transmembrane and coiled-coil domain family 2)
Signalling relations curated in SPIKE. Organism: Homo sapiens.

Interacts with: UBA1 (IP) [PMID 16169070, 16713569]; PTOV1 (IP) [PMID 16169070]